RHEA:38863: sucrose 6(F)-phosphate phosphorylase

Enzyme classification: EC 2.4.1.329, sucrose 6(F)-phosphate phosphorylase
Equation: sucrose 6(F)-phosphate + phosphate = beta-D-fructose 6-phosphate + alpha-D-glucose 1-phosphate
Left side:
- sucrose 6(F)-phosphate [sucrose 6F-phosphate(2−)]: CHEBI:57723; formula C12H21O14P, charge -2; SMILES O=P([O-])([O-])OC[C@H]1O[C@@](CO)(O[C@H]2O[C@H](CO)[C@@H](O)[C@H](O)[C@H]2O)[C@@H](O)[C@@H]1O
- phosphate [hydrogenphosphate]: CHEBI:43474; formula HO4P, charge -2; SMILES O=P([O-])([O-])O
Right side:
- beta-D-fructose 6-phosphate [β-D-fructofuranose 6-phosphate(2−)]: CHEBI:57634; formula C6H11O9P, charge -2; SMILES O=P([O-])([O-])OC[C@H]1O[C@](O)(CO)[C@@H](O)[C@@H]1O
- alpha-D-glucose 1-phosphate [α-D-glucose 1-phosphate(2−)]: CHEBI:58601; formula C6H11O9P, charge -2; SMILES O=P([O-])([O-])O[C@H]1O[C@H](CO)[C@@H](O)[C@H](O)[C@H]1O
Reaction SMILES (left to right): O=P([O-])([O-])OC[C@H]1O[C@@](CO)(O[C@H]2O[C@H](CO)[C@@H](O)[C@H](O)[C@H]2O)[C@@H](O)[C@@H]1O.O=P([O-])([O-])O>>O=P([O-])([O-])OC[C@H]1O[C@](O)(CO)[C@@H](O)[C@@H]1O.O=P([O-])([O-])O[C@H]1O[C@H](CO)[C@@H](O)[C@H](O)[C@H]1O
Status: approved, chemically balanced.
Cross-references: MetaCyc RXN-15605

Enzymes curated in Swiss-Prot (2 proteins, 2 organisms):
- Ilumatobacter coccineus (strain NBRC 103263 / KCTC 29153 / YM16-304): YM304_32550, Sucrose 6(F)-phosphate phosphorylase (A0A6C7EEG6; physiological direction left-to-right; experimental; PMID:31405215)
- Thermoanaerobacterium thermosaccharolyticum (strain ATCC 7956 / DSM 571 / NCIMB 9385 / NCA 3814 / NCTC 13789 / WDCM 00135 / 2032) (Clostridium thermosaccharolyticum): spp, Sucrose 6(F)-phosphate phosphorylase (D9TT09; physiological direction left-to-right; experimental; PMID:24599311)

Literature: PMID:24599311
